One subsystem of Chang2011_MetabolicNetworkReconstruction_ChlamydomonasReinhardtii (BioModels MODEL1106200000), a genome-scale metabolic model of Chlamydomonas reinhardtii: 45 reactions.

Boundary reactions, extra-organism, both ways: H+; H2O; O2; CO2; Acetate.
Boundary reactions, extra-organism, enters the system: Phosphate; Ammonium; Nitrate; Sulfate; Fe2+; Fe3+; Magnesium; Sodium; photon (380 to 750 nm, visible spectrum).
Boundary reactions, extra-organism, closed by default: Bicarbonate; D-Ribose; Nitrite; L-Histidine; Urea; acetamide; Guanine; Adenine; Allantoate; Allantoin; Hypoxanthine; L-Ornithine; L-Glutamine; Urate; L-Leucine; L-Arginine; HSO3-; Sulfur; Selenite; D-Lactate; 6-Mercaptopurine; Thioguanine; Tegafur; 5-Fluorouracil; Citalopram; Lidocaine.
Boundary reactions, extra-organism, leaves the system: Ethanol; Formate; H2; Glycolate; Succinate.

Subsystem: Exchange